RHEA:58904: phthioceranic/hydroxyphthioceranic acid synthase

Enzyme classification: EC 2.3.1.287, phthioceranic/hydroxyphthioceranic acid synthase
Equation: hexadecanoyl-[(hydroxy)phthioceranic acid synthase] + 8 (S)-methylmalonyl-CoA + 16 NADPH + 24 H(+) = C40-phthioceranyl-[(hydroxy)phthioceranic acid synthase] + 8 CO2 + 16 NADP(+) + 8 CoA + 8 H2O
Left side:
- hexadecanoyl-[(hydroxy)phthioceranic acid synthase]: GENERIC:15244; reactive part O-(S-hexadecanoylpantetheine-4'-phosphoryl)-L-serine residue (CHEBI:78483)
- 8 x (S)-methylmalonyl-CoA [(S)-methylmalonyl-CoA(5−)]: CHEBI:57327; formula C25H35N7O19P3S, charge -5; SMILES C[C@@H](C(=O)[O-])C(=O)SCCNC(=O)CCNC(=O)[C@H](O)C(C)(C)COP(=O)([O-])OP(=O)([O-])OC[C@H]1O[C@@H](n2cnc3c(N)ncnc32)[C@H](O)[C@@H]1OP(=O)([O-])[O-]
- 16 x NADPH [NADPH(4−)]: CHEBI:57783; formula C21H26N7O17P3, charge -4; SMILES NC(=O)C1=CN([C@@H]2O[C@H](COP(=O)([O-])OP(=O)([O-])OC[C@H]3O[C@@H](n4cnc5c(N)ncnc54)[C@H](OP(=O)([O-])[O-])[C@@H]3O)[C@@H](O)[C@H]2O)C=CC1
- 24 x H(+) [hydron]: CHEBI:15378; formula H, charge 1; SMILES [H+]
Right side:
- C40-phthioceranyl-[(hydroxy)phthioceranic acid synthase]: GENERIC:15245; reactive part O-(S-C40-phthioceranylpantetheine-4'-phosphoryl)-L-serine residue (CHEBI:142472)
- 8 x CO2 [carbon dioxide]: CHEBI:16526; formula CO2, charge 0; SMILES O=C=O
- 8 x CoA [coenzyme A(4−)]: CHEBI:57287; formula C21H32N7O16P3S, charge -4; SMILES CC(C)(COP(=O)([O-])OP(=O)([O-])OC[C@H]1O[C@@H](n2cnc3c(N)ncnc32)[C@H](O)[C@@H]1OP(=O)([O-])[O-])[C@@H](O)C(=O)NCCC(=O)NCCS
- 8 x H2O [water]: CHEBI:15377; formula H2O, charge 0; SMILES O
- 16 x NADP(+) [NADP(3−)]: CHEBI:58349; formula C21H25N7O17P3, charge -3; SMILES NC(=O)c1ccc[n+]([C@@H]2O[C@H](COP(=O)([O-])OP(=O)([O-])OC[C@H]3O[C@@H](n4cnc5c(N)ncnc54)[C@H](OP(=O)([O-])[O-])[C@@H]3O)[C@@H](O)[C@H]2O)c1
Reaction SMILES (left to right): *N[C@@H](COP(=O)([O-])OCC(C)(C)[C@@H](O)C(=O)NCCC(=O)NCCSC(=O)CCCCCCCCCCCCCCC)C(*)=O.C[C@@H](C(=O)[O-])C(=O)SCCNC(=O)CCNC(=O)[C@H](O)C(C)(C)COP(=O)([O-])OP(=O)([O-])OC[C@H]1O[C@@H](N2C=NC3=C2N=CN=C3N)[C@H](O)[C@@H]1OP(=O)([O-])[O-].C[C@@H](C(=O)[O-])C(=O)SCCNC(=O)CCNC(=O)[C@H](O)C(C)(C)COP(=O)([O-])OP(=O)([O-])OC[C@H]1O[C@@H](N2C=NC3=C2N=CN=C3N)[C@H](O)[C@@H]1OP(=O)([O-])[O-].C[C@@H](C(=O)[O-])C(=O)SCCNC(=O)CCNC(=O)[C@H](O)C(C)(C)COP(=O)([O-])OP(=O)([O-])OC[C@H]1O[C@@H](N2C=NC3=C2N=CN=C3N)[C@H](O)[C@@H]1OP(=O)([O-])[O-].C[C@@H](C(=O)[O-])C(=O)SCCNC(=O)CCNC(=O)[C@H](O)C(C)(C)COP(=O)([O-])OP(=O)([O-])OC[C@H]1O[C@@H](N2C=NC3=C2N=CN=C3N)[C@H](O)[C@@H]1OP(=O)([O-])[O-].C[C@@H](C(=O)[O-])C(=O)SCCNC(=O)CCNC(=O)[C@H](O)C(C)(C)COP(=O)([O-])OP(=O)([O-])OC[C@H]1O[C@@H](N2C=NC3=C2N=CN=C3N)[C@H](O)[C@@H]1OP(=O)([O-])[O-].C[C@@H](C(=O)[O-])C(=O)SCCNC(=O)CCNC(=O)[C@H](O)C(C)(C)COP(=O)([O-])OP(=O)([O-])OC[C@H]1O[C@@H](N2C=NC3=C2N=CN=C3N)[C@H](O)[C@@H]1OP(=O)([O-])[O-].C[C@@H](C(=O)[O-])C(=O)SCCNC(=O)CCNC(=O)[C@H](O)C(C)(C)COP(=O)([O-])OP(=O)([O-])OC[C@H]1O[C@@H](N2C=NC3=C2N=CN=C3N)[C@H](O)[C@@H]1OP(=O)([O-])[O-].C[C@@H](C(=O)[O-])C(=O)SCCNC(=O)CCNC(=O)[C@H](O)C(C)(C)COP(=O)([O-])OP(=O)([O-])OC[C@H]1O[C@@H](N2C=NC3=C2N=CN=C3N)[C@H](O)[C@@H]1OP(=O)([O-])[O-].NC(=O)C1=CN([C@@H]2O[C@H](COP(=O)([O-])OP(=O)([O-])OC[C@H]3O[C@@H](N4C=NC5=C4N=CN=C5N)[C@H](OP(=O)([O-])[O-])[C@@H]3O)[C@@H](O)[C@H]2O)C=CC1.NC(=O)C1=CN([C@@H]2O[C@H](COP(=O)([O-])OP(=O)([O-])OC[C@H]3O[C@@H](N4C=NC5=C4N=CN=C5N)[C@H](OP(=O)([O-])[O-])[C@@H]3O)[C@@H](O)[C@H]2O)C=CC1.NC(=O)C1=CN([C@@H]2O[C@H](COP(=O)([O-])OP(=O)([O-])OC[C@H]3O[C@@H](N4C=NC5=C4N=CN=C5N)[C@H](OP(=O)([O-])[O-])[C@@H]3O)[C@@H](O)[C@H]2O)C=CC1.NC(=O)C1=CN([C@@H]2O[C@H](COP(=O)([O-])OP(=O)([O-])OC[C@H]3O[C@@H](N4C=NC5=C4N=CN=C5N)[C@H](OP(=O)([O-])[O-])[C@@H]3O)[C@@H](O)[C@H]2O)C=CC1.NC(=O)C1=CN([C@@H]2O[C@H](COP(=O)([O-])OP(=O)([O-])OC[C@H]3O[C@@H](N4C=NC5=C4N=CN=C5N)[C@H](OP(=O)([O-])[O-])[C@@H]3O)[C@@H](O)[C@H]2O)C=CC1.NC(=O)C1=CN([C@@H]2O[C@H](COP(=O)([O-])OP(=O)([O-])OC[C@H]3O[C@@H](N4C=NC5=C4N=CN=C5N)[C@H](OP(=O)([O-])[O-])[C@@H]3O)[C@@H](O)[C@H]2O)C=CC1.NC(=O)C1=CN([C@@H]2O[C@H](COP(=O)([O-])OP(=O)([O-])OC[C@H]3O[C@@H](N4C=NC5=C4N=CN=C5N)[C@H](OP(=O)([O-])[O-])[C@@H]3O)[C@@H](O)[C@H]2O)C=CC1.NC(=O)C1=CN([C@@H]2O[C@H](COP(=O)([O-])OP(=O)([O-])OC[C@H]3O[C@@H](N4C=NC5=C4N=CN=C5N)[C@H](OP(=O)([O-])[O-])[C@@H]3O)[C@@H](O)[C@H]2O)C=CC1.NC(=O)C1=CN([C@@H]2O[C@H](COP(=O)([O-])OP(=O)([O-])OC[C@H]3O[C@@H](N4C=NC5=C4N=CN=C5N)[C@H](OP(=O)([O-])[O-])[C@@H]3O)[C@@H](O)[C@H]2O)C=CC1.NC(=O)C1=CN([C@@H]2O[C@H](COP(=O)([O-])OP(=O)([O-])OC[C@H]3O[C@@H](N4C=NC5=C4N=CN=C5N)[C@H](OP(=O)([O-])[O-])[C@@H]3O)[C@@H](O)[C@H]2O)C=CC1.NC(=O)C1=CN([C@@H]2O[C@H](COP(=O)([O-])OP(=O)([O-])OC[C@H]3O[C@@H](N4C=NC5=C4N=CN=C5N)[C@H](OP(=O)([O-])[O-])[C@@H]3O)[C@@H](O)[C@H]2O)C=CC1.NC(=O)C1=CN([C@@H]2O[C@H](COP(=O)([O-])OP(=O)([O-])OC[C@H]3O[C@@H](N4C=NC5=C4N=CN=C5N)[C@H](OP(=O)([O-])[O-])[C@@H]3O)[C@@H](O)[C@H]2O)C=CC1.NC(=O)C1=CN([C@@H]2O[C@H](COP(=O)([O-])OP(=O)([O-])OC[C@H]3O[C@@H](N4C=NC5=C4N=CN=C5N)[C@H](OP(=O)([O-])[O-])[C@@H]3O)[C@@H](O)[C@H]2O)C=CC1.NC(=O)C1=CN([C@@H]2O[C@H](COP(=O)([O-])OP(=O)([O-])OC[C@H]3O[C@@H](N4C=NC5=C4N=CN=C5N)[C@H](OP(=O)([O-])[O-])[C@@H]3O)[C@@H](O)[C@H]2O)C=CC1.NC(=O)C1=CN([C@@H]2O[C@H](COP(=O)([O-])OP(=O)([O-])OC[C@H]3O[C@@H](N4C=NC5=C4N=CN=C5N)[C@H](OP(=O)([O-])[O-])[C@@H]3O)[C@@H](O)[C@H]2O)C=CC1.NC(=O)C1=CN([C@@H]2O[C@H](COP(=O)([O-])OP(=O)([O-])OC[C@H]3O[C@@H](N4C=NC5=C4N=CN=C5N)[C@H](OP(=O)([O-])[O-])[C@@H]3O)[C@@H](O)[C@H]2O)C=CC1.[H+].[H+].[H+].[H+].[H+].[H+].[H+].[H+].[H+].[H+].[H+].[H+].[H+].[H+].[H+].[H+].[H+].[H+].[H+].[H+].[H+].[H+].[H+].[H+]>>*N[C@@H](COP(=O)([O-])OCC(C)(C)[C@@H](O)C(=O)NCCC(=O)NCCSC(=O)[C@@H](C)C[C@@H](C)C[C@@H](C)C[C@@H](C)C[C@@H](C)C[C@@H](C)C[C@@H](C)C[C@@H](C)CCCCCCCCCCCCCCCC)C(*)=O.O=C=O.O=C=O.O=C=O.O=C=O.O=C=O.O=C=O.O=C=O.O=C=O.NC(=O)C1=CC=C[N+]([C@@H]2O[C@H](COP(=O)([O-])OP(=O)([O-])OC[C@H]3O[C@@H](N4C=NC5=C4N=CN=C5N)[C@H](OP(=O)([O-])[O-])[C@@H]3O)[C@@H](O)[C@H]2O)=C1.NC(=O)C1=CC=C[N+]([C@@H]2O[C@H](COP(=O)([O-])OP(=O)([O-])OC[C@H]3O[C@@H](N4C=NC5=C4N=CN=C5N)[C@H](OP(=O)([O-])[O-])[C@@H]3O)[C@@H](O)[C@H]2O)=C1.NC(=O)C1=CC=C[N+]([C@@H]2O[C@H](COP(=O)([O-])OP(=O)([O-])OC[C@H]3O[C@@H](N4C=NC5=C4N=CN=C5N)[C@H](OP(=O)([O-])[O-])[C@@H]3O)[C@@H](O)[C@H]2O)=C1.NC(=O)C1=CC=C[N+]([C@@H]2O[C@H](COP(=O)([O-])OP(=O)([O-])OC[C@H]3O[C@@H](N4C=NC5=C4N=CN=C5N)[C@H](OP(=O)([O-])[O-])[C@@H]3O)[C@@H](O)[C@H]2O)=C1.NC(=O)C1=CC=C[N+]([C@@H]2O[C@H](COP(=O)([O-])OP(=O)([O-])OC[C@H]3O[C@@H](N4C=NC5=C4N=CN=C5N)[C@H](OP(=O)([O-])[O-])[C@@H]3O)[C@@H](O)[C@H]2O)=C1.NC(=O)C1=CC=C[N+]([C@@H]2O[C@H](COP(=O)([O-])OP(=O)([O-])OC[C@H]3O[C@@H](N4C=NC5=C4N=CN=C5N)[C@H](OP(=O)([O-])[O-])[C@@H]3O)[C@@H](O)[C@H]2O)=C1.NC(=O)C1=CC=C[N+]([C@@H]2O[C@H](COP(=O)([O-])OP(=O)([O-])OC[C@H]3O[C@@H](N4C=NC5=C4N=CN=C5N)[C@H](OP(=O)([O-])[O-])[C@@H]3O)[C@@H](O)[C@H]2O)=C1.NC(=O)C1=CC=C[N+]([C@@H]2O[C@H](COP(=O)([O-])OP(=O)([O-])OC[C@H]3O[C@@H](N4C=NC5=C4N=CN=C5N)[C@H](OP(=O)([O-])[O-])[C@@H]3O)[C@@H](O)[C@H]2O)=C1.NC(=O)C1=CC=C[N+]([C@@H]2O[C@H](COP(=O)([O-])OP(=O)([O-])OC[C@H]3O[C@@H](N4C=NC5=C4N=CN=C5N)[C@H](OP(=O)([O-])[O-])[C@@H]3O)[C@@H](O)[C@H]2O)=C1.NC(=O)C1=CC=C[N+]([C@@H]2O[C@H](COP(=O)([O-])OP(=O)([O-])OC[C@H]3O[C@@H](N4C=NC5=C4N=CN=C5N)[C@H](OP(=O)([O-])[O-])[C@@H]3O)[C@@H](O)[C@H]2O)=C1.NC(=O)C1=CC=C[N+]([C@@H]2O[C@H](COP(=O)([O-])OP(=O)([O-])OC[C@H]3O[C@@H](N4C=NC5=C4N=CN=C5N)[C@H](OP(=O)([O-])[O-])[C@@H]3O)[C@@H](O)[C@H]2O)=C1.NC(=O)C1=CC=C[N+]([C@@H]2O[C@H](COP(=O)([O-])OP(=O)([O-])OC[C@H]3O[C@@H](N4C=NC5=C4N=CN=C5N)[C@H](OP(=O)([O-])[O-])[C@@H]3O)[C@@H](O)[C@H]2O)=C1.NC(=O)C1=CC=C[N+]([C@@H]2O[C@H](COP(=O)([O-])OP(=O)([O-])OC[C@H]3O[C@@H](N4C=NC5=C4N=CN=C5N)[C@H](OP(=O)([O-])[O-])[C@@H]3O)[C@@H](O)[C@H]2O)=C1.NC(=O)C1=CC=C[N+]([C@@H]2O[C@H](COP(=O)([O-])OP(=O)([O-])OC[C@H]3O[C@@H](N4C=NC5=C4N=CN=C5N)[C@H](OP(=O)([O-])[O-])[C@@H]3O)[C@@H](O)[C@H]2O)=C1.NC(=O)C1=CC=C[N+]([C@@H]2O[C@H](COP(=O)([O-])OP(=O)([O-])OC[C@H]3O[C@@H](N4C=NC5=C4N=CN=C5N)[C@H](OP(=O)([O-])[O-])[C@@H]3O)[C@@H](O)[C@H]2O)=C1.NC(=O)C1=CC=C[N+]([C@@H]2O[C@H](COP(=O)([O-])OP(=O)([O-])OC[C@H]3O[C@@H](N4C=NC5=C4N=CN=C5N)[C@H](OP(=O)([O-])[O-])[C@@H]3O)[C@@H](O)[C@H]2O)=C1.CC(C)(COP(=O)([O-])OP(=O)([O-])OC[C@H]1O[C@@H](N2C=NC3=C2N=CN=C3N)[C@H](O)[C@@H]1OP(=O)([O-])[O-])[C@@H](O)C(=O)NCCC(=O)NCCS.CC(C)(COP(=O)([O-])OP(=O)([O-])OC[C@H]1O[C@@H](N2C=NC3=C2N=CN=C3N)[C@H](O)[C@@H]1OP(=O)([O-])[O-])[C@@H](O)C(=O)NCCC(=O)NCCS.CC(C)(COP(=O)([O-])OP(=O)([O-])OC[C@H]1O[C@@H](N2C=NC3=C2N=CN=C3N)[C@H](O)[C@@H]1OP(=O)([O-])[O-])[C@@H](O)C(=O)NCCC(=O)NCCS.CC(C)(COP(=O)([O-])OP(=O)([O-])OC[C@H]1O[C@@H](N2C=NC3=C2N=CN=C3N)[C@H](O)[C@@H]1OP(=O)([O-])[O-])[C@@H](O)C(=O)NCCC(=O)NCCS.CC(C)(COP(=O)([O-])OP(=O)([O-])OC[C@H]1O[C@@H](N2C=NC3=C2N=CN=C3N)[C@H](O)[C@@H]1OP(=O)([O-])[O-])[C@@H](O)C(=O)NCCC(=O)NCCS.CC(C)(COP(=O)([O-])OP(=O)([O-])OC[C@H]1O[C@@H](N2C=NC3=C2N=CN=C3N)[C@H](O)[C@@H]1OP(=O)([O-])[O-])[C@@H](O)C(=O)NCCC(=O)NCCS.CC(C)(COP(=O)([O-])OP(=O)([O-])OC[C@H]1O[C@@H](N2C=NC3=C2N=CN=C3N)[C@H](O)[C@@H]1OP(=O)([O-])[O-])[C@@H](O)C(=O)NCCC(=O)NCCS.CC(C)(COP(=O)([O-])OP(=O)([O-])OC[C@H]1O[C@@H](N2C=NC3=C2N=CN=C3N)[C@H](O)[C@@H]1OP(=O)([O-])[O-])[C@@H](O)C(=O)NCCC(=O)NCCS.[H]O[H].[H]O[H].[H]O[H].[H]O[H].[H]O[H].[H]O[H].[H]O[H].[H]O[H]
Status: approved, chemically balanced.
Cross-references: MetaCyc RXN-17321; KEGG R12380

Enzymes curated in Swiss-Prot (5 proteins, 5 organisms):
- Mycobacterium tuberculosis (strain ATCC 25618 / H37Rv): pks2, Phthioceranic/hydroxyphthioceranic acid synthase (P9WQE9; experimental; PMID:11278910)
- Mycobacterium bovis (strain ATCC BAA-935 / AF2122/97): pks2, Phthioceranic/hydroxyphthioceranic acid synthase (Q7TVK8; by similarity)
- Mycobacterium bovis (strain BCG / Pasteur 1173P2): pks2, Phthioceranic/hydroxyphthioceranic acid synthase (A1KQG0; by similarity)
- Mycobacterium tuberculosis (strain ATCC 25177 / H37Ra): pks2, Phthioceranic/hydroxyphthioceranic acid synthase (A5U9F4; by similarity)
- Mycobacterium tuberculosis (strain CDC 1551 / Oshkosh): pks2, Phthioceranic/hydroxyphthioceranic acid synthase (P9WQE8; by similarity)

Literature: PMID:11278910, PMID:17389997, PMID:24028583
